Phentolamine
Oryctolagus cuniculus, Comparative Toxicogenomics Database, MeSH D010646

Interactions in context:
- Phentolamine binds to and results in decreased activity of ADRA2A protein (PMID 8397342)
- ST1A8 protein results in increased sulfation of Phentolamine (PMID 11181495)

Effects on cell and tissue processes:
- Phentolamine inhibits the reaction [Phenylephrine results in increased vasoconstriction], in Kidney, Blood Vessels (PMID 6092385)
